Organism: Homo sapiens

Regulation collected from pathway and interaction resources:
- ACAD9 (Complex I assembly factor ACAD9, mitochondrial) acts on [this gene product] [ACSN, HINT; PMID 15526035, 16200211, 16218961, 17344420, 20025615, 20816094, 24344204, 33961781]
- NDUFAF1 (Complex I intermediate-associated protein 30, mitochondrial) acts on [this gene product] [ACSN, HINT; PMID 15526035, 16200211, 16218961, 17344420, 20025615, 20816094, 17557076, 33961781]
- Binding partners, no direction known: ARRB2 [HPRD, SPIKE; PMID 16169070]; ENO2 [HPRD, SPIKE; PMID 16169070]; MT-ND1 [HINT, HPRD; PMID 28844695, 11418099]

Intercellular roles and location: intracellular

Target: NDUFS7
Identifier: O75251
Protein name: NADH dehydrogenase [ubiquinone] iron-sulfur protein 7, mitochondrial